Pyruvate metabolism
Homo sapiens, MitoCarta3.0 (Rath et al. 2021, PMID:33174596)

Parent terms: is a Carbohydrate metabolism

Members (16):
- DLD (dihydrolipoamide dehydrogenase): (matrix)
- DLAT (dihydrolipoamide S-acetyltransferase): (matrix)
- MPC1 (mitochondrial pyruvate carrier 1): (inner membrane)
- PDHB (pyruvate dehydrogenase E1 subunit beta): (matrix)
- PDK2 (pyruvate dehydrogenase kinase 2): (matrix)
- PDP1 (pyruvate dehydrogenase phosphatase catalytic subunit 1): (inner membrane)
- PDHX (pyruvate dehydrogenase complex component X): (matrix)
- PDK3 (pyruvate dehydrogenase kinase 3): (matrix)
- PDHA2 (pyruvate dehydrogenase E1 subunit alpha 2): (matrix)
- PDP2 (pyruvate dehydrogenase phosphatase catalytic subunit 2): (matrix)
- PDK4 (pyruvate dehydrogenase kinase 4): (inner membrane)
- PDK1 (pyruvate dehydrogenase kinase 1): (matrix)
- MPC1L (mitochondrial pyruvate carrier 1 like): (inner membrane)
- PDPR (pyruvate dehydrogenase phosphatase regulatory subunit): (matrix)
- PDHA1 (pyruvate dehydrogenase E1 subunit alpha 1): (matrix)
- MPC2 (mitochondrial pyruvate carrier 2): (inner membrane)
